ArgR regulon
Thermotoga petrophila RKU-1, RegPrecise 3

Biological process: Arginine biosynthesis
Effector: Arginine
Regulator family: ArgR
Regulator locus tag: Tpet_0546
Regulog: ArgR - Thermotogales
Regulator type: Transcription factor
Regulation mode: repressor
Size: 7 genes in 2 operons
Method: comparative genomics reconstruction; positions are relative to the first gene's start codon

Regulated operons:
Operon argG-argH-argC-argJ-argB-argD
  Site: ATAATTATGCTATCAAGAA at -37 (score 6.7)
  argG (Tpet_1067): Argininosuccinate synthase (EC 6.3.4.5)
  argH (Tpet_1068): Argininosuccinate lyase (EC 4.3.2.1)
  argC (Tpet_1069): N-acetyl-gamma-glutamyl-phosphate reductase (EC 1.2.1.38)
  argJ (Tpet_1070): Glutamate N-acetyltransferase (EC 2.3.1.35) / N-acetylglutamate synthase (EC 2.3.1.1)
  argB (Tpet_1071): Acetylglutamate kinase (EC 2.7.2.8)
  argD (Tpet_1072): Acetylornithine aminotransferase (EC 2.6.1.11)
Operon argR
  Site: ATATTTATGCTATATATAT at -60 (score 6.7)
  argR (Tpet_0546): Arginine biosynthesis transcription regulator ArgR, ArgR family
